Reaction: alpha-D-glucose 1-phosphate + glycogen(n-1) = Glycogen + phosphate
Not balanced or not checked.
Compounds:
- alpha-D-glucose 1-phosphate (MNXM1364214; chebi:58601), C6H11O9P, charge -2, SMILES O=P([O-])([O-])O[C@H]1O[C@H](CO)[C@@H](O)[C@H](O)[C@H]1O
- glycogen(n-1) (MNXM6281; seedM:cpd15302)
- Glycogen (MNXM738131; keggC:C00182), C24H42O21, charge 0, SMILES OC[C@H]1O[C@H](OC[C@H]2O[C@H](O[C@H]3[C@H](O)[C@@H](O)[C@@H](O)O[C@@H]3CO)[C@H](O)[C@@H](O)[C@@H]2O[C@H]2O[C@H](CO)[C@@H](O)[C@H](O)[C@H]2O)[C@H](O)[C@@H](O)[C@@H]1O
- phosphate (MNXM9; chebi:43474), HO4P, charge -2, SMILES [H]OP(=O)([O-])[O-]

The same reaction in each source database:
- ModelSEED: Phosphate + Glycogen = Glucose-1-phosphate + glycogen(n-1)

Names: 1,4-alpha-glucan-branching enzyme; GLC3; cpd00155 phosphorylase

Source identifiers: ModelSEED rxn05740
MetaNetX MNXR135018
